Relations of Homo sapiens aryl sulfate in HumanCyc, through Pathway Commons
The pairs below are inferred automatically from reactions and complexes. Any citations are for those, not for the pair itself.

aryl sulfate is produced from 3'-phosphonato-5'-adenylyl sulfate(4-); phenols.
aryl sulfate is used to produce phenols; sulfate.